Organism: Bos taurus
Type: enzyme
General function: Amino acid transport and metabolism

## Reactions
Ornithine => Putrescine + Carbon dioxide

## Associated metabolites
Ornithine; Putrescine; Pyridoxal 5'-phosphate

Protein: Ornithine decarboxylase (gene ADC, UniProt Q2TBX3, BMDBP00923)